Left side:
- 1-hexadecanoyl-2-(5-oxopentanoyl)-sn-glycero-3-phosphocholine [1-O-palmitoyl-2-O-(5-oxovaleryl)-sn-glycero-3-phosphocholine]: CHEBI:77890; formula C29H56NO9P, charge 0; SMILES CCCCCCCCCCCCCCCC(=O)OC[C@H](COP(=O)([O-])OCC[N+](C)(C)C)OC(=O)CCCC=O
- H2O [water]: CHEBI:15377; formula H2O, charge 0; SMILES O
Right side:
- 5-oxopentanoate: CHEBI:16120; formula C5H7O3, charge -1; SMILES O=CCCCC(=O)[O-]
- 1-hexadecanoyl-sn-glycero-3-phosphocholine: CHEBI:72998; formula C24H50NO7P, charge 0; SMILES CCCCCCCCCCCCCCCC(=O)OC[C@@H](O)COP(=O)([O-])OCC[N+](C)(C)C
- H(+) [hydron]: CHEBI:15378; formula H, charge 1; SMILES [H+]
Reaction SMILES (left to right): [H]C(=O)CCCC(=O)O[C@H](COC(=O)CCCCCCCCCCCCCCC)COP(=O)([O-])OCC[N+](C)(C)C.[H]O[H]>>[H]C(=O)CCCC(=O)[O-].CCCCCCCCCCCCCCCC(=O)OC[C@@H](O)COP(=O)([O-])OCC[N+](C)(C)C.[H+]
Status: approved, chemically balanced.

Enzymes curated in Swiss-Prot (8 proteins, 5 organisms):
- Homo sapiens (Human): PLA2G7, Platelet-activating factor acetylhydrolase (Q13093; physiological direction left-to-right; experimental; PMID:16371369, PMID:2040620); ABHD3, Phospholipase ABHD3 (Q8WU67; physiological direction left-to-right; by similarity)
- Mus musculus (Mouse): Pla2g7, Platelet-activating factor acetylhydrolase (Q60963; physiological direction left-to-right; by similarity); Abhd3, Phospholipase ABHD3 (Q91ZH7; physiological direction left-to-right; experimental; PMID:21926997)
- Bos taurus (Bovine): ABHD3, Phospholipase ABHD3 (Q0VC00; physiological direction left-to-right; by similarity); PLA2G7, Platelet-activating factor acetylhydrolase (Q28017; physiological direction left-to-right; by similarity)
- Canis lupus familiaris (Dog) (Canis familiaris): PLA2G7, Platelet-activating factor acetylhydrolase (Q28262; physiological direction left-to-right; by similarity)
- Cavia porcellus (Guinea pig): PLA2G7, Platelet-activating factor acetylhydrolase (P70683; physiological direction left-to-right; by similarity)

Literature: PMID:16371369, PMID:21926997

These participants make up RHEA:40483: 1-hexadecanoyl-2-(5-oxopentanoyl)-sn-glycero-3-phosphocholine + H2O = 5-oxopentanoate + 1-hexadecanoyl-sn-glycero-3-phosphocholine + H(+)
